A biosynthetic gene cluster
Organism: Nostoc sp. CALU 546 (NCBI taxon 1867241)
Biosynthetic class: ribosomal, RiPP (RiPP type Proteusin; precursor peptide nstC, core AASCQTTASSACTTPSCLSSASTASSNSCS; thioether crosslink between residues 12 and 19 (sactionine bridge))
Locus: OR609362. Evidence linking the locus to the compound: Correlation of genomic and metabolomic data [doi:10.1039/D4OB01395F]
Annotation: completeness complete, quality questionable.

Annotated genes
- nstA (XPN98726.1): NstA
- nstB (XPN98727.1): NstB
- nstD (XPN98729.1): NstD
- nstE (XPN98730.1): NstE
- nstF (XPN98731.1): NstF
- nstG (XPN98732.1): NstG
- nstH (XPN98733.1): ABC transporter
- nstI (XPN98734.1): ABC transporter

References: doi:10.1039/D4OB01395F

This cluster makes Nostatin A (MIBiG BGC0003311).

Compounds
- Nostatin A: C107H132N32O32S4; bioactivity: Antiproliferative, Antibiotic (antibacterial); structure evidence: NMR [doi:10.1039/D4OB01395F]